Organism: Homo sapiens
Source: CellChatDB complex, pathway

Members (8):
ALK, LRP1, MDK, NCL, PTPRZ1, SDC1, SDC2, SDC4

Category: MK